MNXR163454: 2-dehydro-D-erythronate isomerase

Reaction: 3-dehydro-D-erythronate = 2-dehydro-L-erythronate
Mass and charge balanced.
Compounds:
- 3-dehydro-D-erythronate (MNXM3483; chebi:57958), C4H5O5, charge -1, SMILES O=C([O-])[C@H](O)C(=O)CO
- 2-dehydro-L-erythronate (MNXM479112; chebi:136669), C4H5O5, charge -1, SMILES O=C([O-])C(=O)[C@@H](O)CO
EC numbers: 5.3.1.35 (2-dehydrotetronate isomerase)

The same reaction in each source database:
- KEGG R11722 (2-dehydro-D-erythronate isomerase): 2-Dehydro-D-erythronate <=> 3-Dehydro-L-threonate
